The 6 TMS Neutral Amino Acid Transporter (NAAT) Family (TC 2.A.95)

Transporter Classification Database family. Class 2: Electrochemical Potential-driven Transporters; subclass 2.A: Porters (uniporters, symporters, antiporters). Superfamily: LysE Superfamily.

A gene encoding a small neutral amino acid transporter was cloned from the genome of the hyperthermophilic archaeon Thermococcus sp. KS-1. The cloned gene, snatA, encodes a protein of 216 amino acid residues, SnatA, with six membrane-spanning segments. E. coli AK430 cells transformed with snatA transported glycine with an apparent K(t) value of 24 μM. Competition studies indicated that SnatA transports various L-type neutral amino acids. Glycine transport is inhibited by a protonophore, FCCP, or valinomycin plus nigericin, indicating that the process is dependent on an electrochemical potential of H+.(Akahane et al. 2003).

MarC is encoded by a gene at the multiple antibiotic resistance (mar) locus. The mar locus consists of two divergently positioned transcriptional units that flank the operator, marO, in both E. coli and Salmonella typhimurium. One transcription unit encodes MarC, an integral inner membrane protein with 6 established TMSs with the N- and C-termini in the cytoplasm (Drew et al., 2002). Its function is unknown. The other unit consists of an operon, marRAB, encoding (1) the MarR repressor which binds marO and negatively regulates marRAB expression, (2) MarA, a transcriptional activator that activates expression of other genes such as acrAB (encoding the principal E. coli multidrug efflux pump of the RND superfamily (TC #2.A.6.2)) and the mar regulon itself, and (3) MarB, a small protein of 71 amino acyl residues of unknown function. A periplasmic binding protein, MppA, essential for the uptake of the cell wall murein tripeptide, L-alanyl-γ-D-glutamyl-meso-diaminopimelate via the Opp permease, regulates mar regulon expression. Loss of MppA causes overproduction of MarA which activates acrAB, causing pleiotropic drug resistance. MppA probably functions upstream of MarA in a signal transduction pathway that negatively controls expression of the marRAB operon.

Homologues of MarC are found in numerous Gram-negative and Gram-positive bacteria including many human pathogens. Several archaea also encode MarC homologues. Some of these organisms have 2 or more paralogues. Most of these proteins are of about the same size (180-230 aas) although a few are larger. They exhibit 6 (or in some cases, possibly 5) putative TMSs.

The generalized reaction catalyzed by SnatA is:

Amino acid (in) → Amino acid (out)